MNXR130034: aldose reductase

Reaction: NADH (MNXM10) + 4-cyanobenzaldehyde (MNXM164293) + H(+) (MNXM1) = 4-cyanobenzyl alcohol (MNXM164294) + NAD(+) (MNXM8)
Mass and charge balanced.
Compounds:
- NADH (MNXM10; chebi:57945), C21H27N7O14P2, charge -2, SMILES NC(=O)C1=CN([C@@H]2O[C@H](COP(=O)([O-])OP(=O)([O-])OC[C@H]3O[C@@H](N4C=NC5=C4N=CN=C5N)[C@H](O)[C@@H]3O)[C@@H](O)[C@H]2O)C=CC1
- 4-cyanobenzaldehyde (MNXM164293; chebi:156308), C8H5NO, charge 0, SMILES N#CC1=CC=C(C=O)C=C1
- H(+) (MNXM1; mnx:PROTON), H, charge 1, SMILES [H+]
- 4-cyanobenzyl alcohol (MNXM164294; chebi:156307), C8H7NO, charge 0, SMILES N#CC1=CC=C(CO)C=C1
- NAD(+) (MNXM8; chebi:57540), C21H26N7O14P2, charge -1, SMILES NC(=O)C1=CC=C[N+]([C@@H]2O[C@H](COP(=O)([O-])OP(=O)([O-])OC[C@H]3O[C@@H](N4C=NC5=C4N=CN=C5N)[C@H](O)[C@@H]3O)[C@@H](O)[C@H]2O)=C1
EC numbers: 1.1.1.21 (aldose reductase)

The same reaction in each source database:
- Rhea 65044: 4-cyanobenzyl alcohol + NAD(+) = 4-cyanobenzaldehyde + NADH + H(+)
- SABIO-RK 10778: NADH + H+ + 4-Cyanobenzaldehyde = NAD+ + 4-Cyanobenzyl alcohol
